Cyclooxygenase 1 (COX1) inhibition leading to renal failure and mortality
Homo sapiens pathway, WikiPathways WP5678
Classified as: kidney disease pathway

Molecular Adverse Outcome Pathway for AOP 177, "Cyclooxygenase 1 (COX1) inhibition leading to renal failure and mortality". Key Event nodes and the relationships between them are from AOP-Wiki RDF 97191db (2026-08-01); the green pathway nodes are the molecular pathways mapped to each Key Event and approved in the molAOP Builder (snapshot 2026-08-13).

Steps of the pathway (the order is not curated; it follows the arrows of the diagram):
1. KE1103: Inhibition, Cyclooxygenase 1 activity is linked to [Eicosanoid metabolism via cyclooxygenases (COX)]
2. KE1103: Inhibition, Cyclooxygenase 1 activity -> KE1104: Decreased, Prostaglandin F2alpha concentration, plasma
3. KE1104: Decreased, Prostaglandin F2alpha concentration, plasma is linked to [Prostaglandin synthesis and regulation]
4. KE1104: Decreased, Prostaglandin F2alpha concentration, plasma -> KE1105: Occurrence, renal ischemia
5. KE1105: Occurrence, renal ischemia -> KE1392: Increase, Oxidative Stress
6. KE1392: Increase, Oxidative Stress is linked to [Oxidative damage response]
7. KE1392: Increase, Oxidative Stress is linked to [Oxidative stress response]
8. KE1392: Increase, Oxidative Stress is linked to [Molecular pathway for oxidative stress]
9. KE1392: Increase, Oxidative Stress -> KE1097: Occurrence, renal proximal tubular necrosis
10. KE1097: Occurrence, renal proximal tubular necrosis -> KE1096: Increased, blood uric acid concentration
11. KE1097: Occurrence, renal proximal tubular necrosis is linked to [Ferroptosis]
12. KE1097: Occurrence, renal proximal tubular necrosis -> KE1098: Increased, blood potassium concentration
13. KE1096: Increased, blood uric acid concentration is linked to [Purine metabolism and related disorders]
14. KE1096: Increased, blood uric acid concentration -> KE1102: Occurrence, tophi (urate) deposition
15. KE1096: Increased, blood uric acid concentration -> KE1392: Increase, Oxidative Stress
16. KE1102: Occurrence, tophi (urate) deposition -> KE1097: Occurrence, renal proximal tubular necrosis
17. KE1098: Increased, blood potassium concentration -> KE1106: Occurrence, cardiac arrhythmia
18. KE1106: Occurrence, cardiac arrhythmia -> KE351: Increased Mortality

Also drawn, without a connecting line: KE360: Decrease, Population growth rate

Linked pathways: Purine metabolism and related disorders; Eicosanoid metabolism via cyclooxygenases (COX); Prostaglandin synthesis and regulation; Molecular pathway for oxidative stress; Ferroptosis; Oxidative stress response; Oxidative damage response
Notes on components:
- [Purine metabolism and related disorders]: molAOP Builder mapping: high confidence, causative connection; assessment relationship=causative, basis=known, specificity=includes, coverage=minor; approved 2026-08-11T12:25:30.139947
- [Eicosanoid metabolism via cyclooxygenases (COX)]: molAOP Builder mapping: medium confidence, undefined connection; assessment relationship=None, basis=None, specificity=None, coverage=None; approved 2026-03-03T08:48:42.278147
- [Prostaglandin synthesis and regulation]: molAOP Builder mapping: high confidence, other connection; assessment relationship=None, basis=None, specificity=None, coverage=None; approved 2026-02-25T12:29:38.622413
- [Molecular pathway for oxidative stress]: molAOP Builder mapping: high confidence, other connection; assessment relationship=None, basis=None, specificity=None, coverage=None; approved 2026-03-03T08:48:52.213466
- [Ferroptosis]: molAOP Builder mapping: high confidence, causative connection; assessment relationship=causative, basis=likely, specificity=includes, coverage=keysteps; approved 2026-07-29T17:45:01.594063
- [Oxidative stress response]: molAOP Builder mapping: high confidence, responsive connection; assessment relationship=None, basis=None, specificity=None, coverage=None; approved 2026-03-03T11:59:04.831564
- [Oxidative damage response]: molAOP Builder mapping: high confidence, responsive connection; assessment relationship=responsive, basis=known, specificity=includes, coverage=minor; approved 2026-07-29T16:47:55.081287
References:
- Martens M et al. (2022) Providing Adverse Outcome Pathways from the AOP-Wiki in a Semantic Web Format to Increase Usability and Accessibility of the Content Appl In Vitro Toxicol. PMID 35388368
- Martens M et al. (2018) Introducing WikiPathways as a Data-Source to Support Adverse Outcome Pathways for Regulatory Risk Assessment of Chemicals and Nanomaterials Front Genet. PMID 30622555